Doravirine Action Pathway (SMP0125908)

Organism: Homo sapiens
Category: Metabolite Pathway / Drug Action

Description
Doravirine is an HIV-1 non-nucleoside reverse transcriptase inhibitor used in combination with other antiretroviral medicines. Doravirine is available by itself or as a combination product of doravirine (100 mg), lamivudine (300 mg), and tenofovir disoproxil fumarate (300 mg). Reverse transcriptase is the enzyme with which HIV generates complementary DNA (cDNA) to its RNA genome - this cDNA is then inserted into the host cell genome, where it can be transcribed into viral RNA for the purposes of replication. Doravirine is taken orally and transported into the cell via a drug transporter. Doravirine then inhibits reverse transcriptase which inhibits HIV-1 replication. Less viral proteins are therefore produced, and there is a reduction in new viruses being formed.

Proteins
Solute carrier family 22 member 6 (SLC22A6, Q4U2R8)

Compounds and other labels in the diagram
Inhibition

References
PMID 29557716, PMID 30047107, PMID 23028129, PMID 29126136, PMID 15644426, PMID 17502342, PMID 15914676